MNXR118946: reaction in the MetaNetX namespace

Reaction: L-arabinose (MNXM1369602) = aldehydo-L-arabinose (MNXM734859)
Mass and charge balanced.
Compounds:
- L-arabinose (MNXM1369602; chebi:17535), C5H10O5, charge 0, SMILES OC1OC[C@H](O)[C@H](O)[C@H]1O
- aldehydo-L-arabinose (MNXM734859; chebi:6182), C5H10O5, charge 0, SMILES O=C[C@H](O)[C@@H](O)[C@@H](O)CO

The same reaction in each source database:
- MetaCyc RXN-14808: aldehydo-L-arabinose <=> L-arabinopyranose
